# References for The Synthetic Linear Ionophoric Peptide (LIP) Family (TC 2.B.31)

Shastri, B.P., P.H. Rehse, S.K. Attah-Poku, and V.S. Ananthanarayanan. (1986). Acyclic model peptides with ionophoretic activity. Pr3+ transport by N-tBoc-Pro-Xxx-Ala-NHCH3. FEBS Lett. 200: 58-62.